MNXR144709: palmitoyl-UDP-glucosyltransferase (monoglucosyl)

Reaction: UDP + Monoglucosyl-1,2 dipalmitoylglycerol = UDP-alpha-D-glucose + 1,2-dihexadecanoyl-sn-glycerol
Not balanced or not checked.
Compounds:
- UDP (MNXM1102128; chebi:58223), C9H11N2O12P2, charge -3, SMILES O=C1C=CN([C@@H]2O[C@H](COP(=O)([O-])OP(=O)([O-])[O-])[C@@H](O)[C@H]2O)C(=O)N1
- Monoglucosyl-1,2 dipalmitoylglycerol (MNXM7542; seedM:cpd15737)
- UDP-alpha-D-glucose (MNXM1364019; chebi:58885), C15H22N2O17P2, charge -2, SMILES O=C1C=CN([C@@H]2O[C@H](COP(=O)([O-])OP(=O)([O-])O[C@H]3O[C@H](CO)[C@@H](O)[C@H](O)[C@H]3O)[C@@H](O)[C@H]2O)C(=O)N1
- 1,2-dihexadecanoyl-sn-glycerol (MNXM3132; chebi:82929), C35H68O5, charge 0, SMILES CCCCCCCCCCCCCCCC(=O)OC[C@H](CO)OC(=O)CCCCCCCCCCCCCCC

The same reaction in each source database:
- ModelSEED rxn10280 (palmitoyl-UDP-glucosyltransferase (monoglucosyl)): UDP-glucose + 1,2-Diacyl-sn-glycerol dihexadecanoyl = UDP + Monoglucosyl-1,2 dipalmitoylglycerol
